PARD6B: innate immunity interactions
Curated in InnateDB. Organism: Homo sapiens.

- Complex of 3 interactors (phosphorylation reaction; Prkci as enzyme, LLGL2 as enzyme target). protein kinase assay, epithelial cell, embryonic kidney cell line, PMID 12725730
- Complex of 3 interactors (physical association). anti bait coimmunoprecipitation, epithelial cell, colorectal adenocarcinoma cell line, PMID 12725730
- Complex of 3 interactors (physical association). anti bait coimmunoprecipitation, epithelial cell, colorectal adenocarcinoma cell line, PMID 12725730; anti tag coimmunoprecipitation, epithelial cell, embryonic kidney cell line, PMID 12725730
- Complex of 3 interactors (physical association). pull down, PMID 11260256
- Complex of 5 interactors (physical association). anti bait coimmunoprecipitation, epithelial cell, colorectal adenocarcinoma cell line, PMID 12725730
- PARD6B interacts with CDC42 (physical association). two hybrid, PMID 11260256; pull down, PMID 11260256; affinity chromatography technology, PMID 10934474; affinity chromatography technology, PMID 14676191; affinity chromatography technology, PMID 23439680
- PARD6B interacts with LLGL2 (physical association). affinity chromatography technology, PMID 14676191; affinity chromatography technology, PMID 20360068; far western blotting, epithelial cell, embryonic kidney cell line, PMID 12725730
- PARD6B interacts with Prkci (physical association). far western blotting, epithelial cell, embryonic kidney cell line, PMID 12725730
- PRKCI interacts with PARD6B (physical association). pull down, PMID 11260256; two hybrid, PMID 11260256; affinity chromatography technology, PMID 14676191; affinity chromatography technology, PMID 23718855; affinity chromatography technology, PMID 23439680
- PRKCZ interacts with PARD6B (physical association). pull down, PMID 11260256; two hybrid, PMID 11260256; affinity chromatography technology, PMID 14676191
- RAC1 interacts with PARD6B (physical association). two hybrid, PMID 11260256; pull down, PMID 11260256